Pathway figure: Mangrove cyanobacterial diversity as a source of bioactive natural products
Paper: Mangrove cyanobacterial diversity as a source of bioactive natural products. Arup Ratan Roy, et al. Curr Res Microb Sci. 2026;10(NA). PMC12914315, F3

Caption: Core pathways for cyanobacterial metabolite biosynthesis, including tRNA-dependent, Type-II fatty acid, shikimate, and MEP pathways, from precursors generated by glycolysis and the pentose phosphate pathway
